hexabromodiphenyl ether 154
Salmo salar, Comparative Toxicogenomics Database, MeSH C533761

Hexabromodiphenyl ether 154 results in decreased expression of mRNA:
- CGA, NBL1 (PMID 21767471)

Interactions in context:
- [2,2',4,4'-tetrabromodiphenyl ether co-treated with hexabrominated diphenyl ether 153 co-treated with hexabromodiphenyl ether 154] results in increased expression of CYP1A mRNA (PMID 21767471)
- [2,2',4,4'-tetrabromodiphenyl ether co-treated with hexabrominated diphenyl ether 153 co-treated with hexabromodiphenyl ether 154] results in decreased expression of ENO1A mRNA (PMID 21767471)
- [2,2',4,4'-tetrabromodiphenyl ether co-treated with hexabrominated diphenyl ether 153 co-treated with hexabromodiphenyl ether 154] results in increased expression of SERPINB6 mRNA (PMID 21767471)
- [2,2',4,4'-tetrabromodiphenyl ether co-treated with hexabrominated diphenyl ether 153 co-treated with hexabromodiphenyl ether 154] results in increased expression of TNNI1 mRNA (PMID 21767471)
